Organism: Homo sapiens
Source: HumanCyc (gene list; steps from MetaCyc)

Reactions in order:
1. trimethylamine + dioxygen + NADPH => trimethylamine N-oxide + H2O + NADP+ (EC 1.14.13.148)
   enzyme: trimethylamine monooxygenase, encoded by FMO3

Genes (1): FMO3

This is the pathway trimethylamine N-oxide biosynthesis

Identifier: PWY-8292
Synonyms: TMAO biosynthesis
Pathway class: Amide, Amidine, Amine, and Polyamine Biosynthesis
Expected taxonomic range: Archaea; Eukaryota; Bacteria
